bisphenol A (part 29 of 39)
Homo sapiens, Comparative Toxicogenomics Database, MeSH C006780

- [bisphenol A co-treated with Fulvestrant] results in increased methylation of RCAN2 gene (PMID 31601247)
- [bisphenol A co-treated with Fulvestrant] results in increased methylation of RCBTB2 gene (PMID 31601247)
- [bisphenol A co-treated with Fulvestrant] results in increased methylation of RCL1 gene (PMID 31601247)
- [bisphenol A co-treated with Fulvestrant] results in decreased methylation of RCOR1 gene (PMID 31601247)
- [bisphenol A co-treated with Fulvestrant] results in increased methylation of RCOR3 gene (PMID 31601247)
- [bisphenol A co-treated with Fulvestrant] results in increased methylation of RCVRN gene (PMID 31601247)
- [bisphenol A co-treated with Fulvestrant] results in decreased methylation of REC8 gene (PMID 31601247)
- [bisphenol A co-treated with Fulvestrant] results in decreased methylation of RECK gene (PMID 31601247)
- [bisphenol A co-treated with Fulvestrant] results in increased methylation of REDIC1 gene (PMID 31601247)
- 2-(2-amino-3-methoxyphenyl)-4H-1-benzopyran-4-one inhibits the reaction [bisphenol A results in increased phosphorylation of RELA protein] (PMID 34439521)
- 6-(4-fluorophenyl)-2,3-dihydro-5-(4-pyridinyl)imidazo(2,1-b)thiazole inhibits the reaction [bisphenol A results in increased expression of RELA protein] (PMID 20499049)
- Asian ginseng inhibits the reaction [bisphenol A affects the localization of RELA protein] (PMID 33437163)
- astaxanthine inhibits the reaction [bisphenol A results in increased phosphorylation of RELA protein] (PMID 34439521)
- Curcumin inhibits the reaction [bisphenol A results in increased expression of RELA protein modified form] (PMID 29793316)
- Fulvestrant inhibits the reaction [bisphenol A results in increased expression of RELA protein] (PMID 27522653)
- Lipopolysaccharides inhibits the reaction [bisphenol A results in increased expression of RELA protein] (PMID 30112920)
- Staurosporine inhibits the reaction [bisphenol A results in increased expression of RELA protein] (PMID 20499049)
- [bisphenol A co-treated with Fulvestrant] results in decreased methylation of RELL1 gene (PMID 31601247)
- [bisphenol A co-treated with Fulvestrant] results in increased methylation of RELN gene (PMID 31601247)
- [bisphenol A co-treated with Fulvestrant] results in increased methylation of REPS1 gene (PMID 31601247)
- [bisphenol A co-treated with Fulvestrant] results in increased methylation of RERE gene (PMID 31601247)
- [bisphenol A co-treated with Fulvestrant] results in increased methylation of RESF1 gene (PMID 31601247)
- [bisphenol A co-treated with Fulvestrant] results in increased methylation of RFXAP gene (PMID 31601247)
- [bisphenol A co-treated with Fulvestrant] results in increased methylation of RGL2 gene (PMID 31601247)
- [bisphenol A co-treated with Fulvestrant] results in increased methylation of RGS1 gene (PMID 31601247)
- [bisphenol A co-treated with Fulvestrant] results in increased methylation of RGS10 gene (PMID 31601247)
- [bisphenol A co-treated with Fulvestrant] results in decreased methylation of RGS12 gene (PMID 31601247)
- [bisphenol A co-treated with Fulvestrant] results in increased methylation of RGS6 gene (PMID 31601247)
- [bisphenol A co-treated with Fulvestrant] results in increased methylation of RGS7 gene (PMID 31601247)
- [bisphenol A co-treated with Fulvestrant] results in increased methylation of RHOBTB1 gene (PMID 31601247)
- [bisphenol A co-treated with Fulvestrant] results in increased methylation of RHOBTB2 gene (PMID 31601247)
- [bisphenol A co-treated with Fulvestrant] affects the methylation of RHOT1 gene (PMID 31601247)
- [bisphenol A co-treated with Fulvestrant] affects the methylation of RIMBP2 gene (PMID 31601247)
- [bisphenol A co-treated with Fulvestrant] results in increased methylation of RIMS2 gene (PMID 31601247)
- [bisphenol A co-treated with Fulvestrant] results in increased methylation of RING1 gene (PMID 31601247)
- [bisphenol A co-treated with Fulvestrant] results in increased methylation of RINL gene (PMID 31601247)
- Acetylcysteine inhibits the reaction [bisphenol A promotes the reaction [Selenium deficiency results in increased expression of RIPK1 mRNA]] (PMID 37422542)
- Acetylcysteine inhibits the reaction [bisphenol A promotes the reaction [Selenium deficiency results in increased expression of RIPK1 protein]] (PMID 37422542)
- bisphenol A promotes the reaction [Selenium deficiency results in increased expression of RIPK1 mRNA] (PMID 37422542)
- bisphenol A promotes the reaction [Selenium deficiency results in increased expression of RIPK1 protein] (PMID 37422542)
- Melatonin inhibits the reaction [bisphenol A results in increased expression of RIPK1 protein] (PMID 36549428)
- necrostatin-1 inhibits the reaction [bisphenol A promotes the reaction [Selenium deficiency results in increased expression of RIPK1 mRNA]] (PMID 37422542)
- necrostatin-1 inhibits the reaction [bisphenol A promotes the reaction [Selenium deficiency results in increased expression of RIPK1 protein]] (PMID 37422542)
- Acetylcysteine inhibits the reaction [bisphenol A promotes the reaction [Selenium deficiency results in increased expression of RIPK3 mRNA]] (PMID 37422542)
- Acetylcysteine inhibits the reaction [bisphenol A promotes the reaction [Selenium deficiency results in increased expression of RIPK3 protein]] (PMID 37422542)
- [bisphenol A co-treated with Fulvestrant] results in increased methylation of RIPK3 gene (PMID 31601247)
- bisphenol A promotes the reaction [Selenium deficiency results in increased expression of RIPK3 mRNA] (PMID 37422542)
- bisphenol A promotes the reaction [Selenium deficiency results in increased expression of RIPK3 protein] (PMID 37422542)
- Melatonin inhibits the reaction [bisphenol A results in increased expression of RIPK3 protein] (PMID 36549428)
- necrostatin-1 inhibits the reaction [bisphenol A promotes the reaction [Selenium deficiency results in increased expression of RIPK3 mRNA]] (PMID 37422542)
- necrostatin-1 inhibits the reaction [bisphenol A promotes the reaction [Selenium deficiency results in increased expression of RIPK3 protein]] (PMID 37422542)
- [bisphenol A co-treated with Fulvestrant] results in increased methylation of RIPOR2 gene (PMID 31601247)
- [bisphenol A co-treated with Fulvestrant] results in increased methylation of RIPPLY3 gene (PMID 31601247)
- [bisphenol A co-treated with Fulvestrant] results in decreased methylation of RIT2 gene (PMID 31601247)
- [bisphenol A co-treated with Fulvestrant] results in decreased methylation of RLIG1 gene (PMID 31601247)
- [bisphenol A co-treated with Fulvestrant] results in increased methylation of RLN1 gene (PMID 31601247)
- [bisphenol A co-treated with Fulvestrant] results in increased methylation of RLN3 gene (PMID 31601247)
- [bisphenol A co-treated with Fulvestrant] affects the methylation of RMDN2 gene (PMID 31601247)
- [bisphenol A co-treated with Fulvestrant] results in increased methylation of RMDN3 gene (PMID 31601247)
- [Phenolsulfonphthalein deficiency co-treated with bisphenol A deficiency] results in increased expression of RMDN3 protein (PMID 31629898)
- [bisphenol A co-treated with Fulvestrant] results in decreased methylation of RNASE11 gene (PMID 31601247)
- [bisphenol A co-treated with Fulvestrant] results in increased methylation of RNASET2 gene (PMID 31601247)
- [bisphenol A co-treated with Fulvestrant] results in increased methylation of RNF121 gene (PMID 31601247)
- [bisphenol A co-treated with Fulvestrant] results in decreased methylation of RNF126P1 gene (PMID 31601247)
- [bisphenol A co-treated with Fulvestrant] results in decreased methylation of RNF144B gene (PMID 31601247)
- [bisphenol A co-treated with Fulvestrant] results in increased methylation of RNF157 gene (PMID 31601247)
- [bisphenol A co-treated with Fulvestrant] affects the methylation of RNF217 gene (PMID 31601247)
- [bisphenol A co-treated with Fulvestrant] results in increased methylation of RNF39 gene (PMID 31601247)
- [bisphenol A co-treated with Fulvestrant] results in increased methylation of RNF6 gene (PMID 31601247)
- [bisphenol A co-treated with Fulvestrant] results in increased methylation of RNF8 gene (PMID 31601247)
- [bisphenol A co-treated with Fulvestrant] results in increased methylation of RNLS gene (PMID 31601247)
- [[ginger extract results in increased abundance of Oils, Volatile] which co-treated with bisphenol A] affects the expression of RNMT protein (PMID 33376534)
- [bisphenol A co-treated with Fulvestrant] results in decreased methylation of ROBO1 gene (PMID 31601247)
- [bisphenol A co-treated with Fulvestrant] affects the methylation of RORA gene (PMID 31601247)
- bisphenol A results in increased expression of and affects the localization of RORA protein (PMID 35780740)
- [bisphenol A co-treated with Fulvestrant] results in increased methylation of RORB gene (PMID 31601247)
- bisphenol A analog binds to and results in decreased activity of RORC protein (PMID 22659100)
- bisphenol A analog inhibits the reaction [25-hydroxycholesterol binds to RORC protein] (PMID 22659100)
- [bisphenol A co-treated with Fulvestrant] results in increased methylation of RP1 gene (PMID 31601247)
- [bisphenol A co-treated with Fulvestrant] results in decreased methylation of RPA2 gene (PMID 31601247)
- [bisphenol A co-treated with Fulvestrant] results in increased methylation of RPA3 gene (PMID 31601247)
- [[ginger extract results in increased abundance of Oils, Volatile] which co-treated with bisphenol A] affects the expression of RPF2 protein (PMID 33376534)
- [bisphenol A co-treated with Fulvestrant] results in increased methylation of RPH3A gene (PMID 31601247)
- [bisphenol A co-treated with Fulvestrant] results in decreased methylation of RPL13AP3 gene (PMID 31601247)
- [bisphenol A co-treated with Fulvestrant] results in increased methylation of RPL17 gene (PMID 31601247)
- [ginger extract results in increased abundance of Oils, Volatile] inhibits the reaction [bisphenol A results in increased expression of RPL19 protein] (PMID 33376534)
- [bisphenol A co-treated with Fulvestrant] results in increased methylation of RPL34 gene (PMID 31601247)
- [bisphenol A co-treated with Fulvestrant] results in increased methylation of RPL36 gene (PMID 31601247)
- [bisphenol A co-treated with Fulvestrant] results in increased methylation of RPL8 gene (PMID 31601247)
- [bisphenol A co-treated with Fulvestrant] results in decreased methylation of RPP40 gene (PMID 31601247)
- [[ginger extract results in increased abundance of Oils, Volatile] which co-treated with bisphenol A] affects the expression of RPRD1A protein (PMID 33376534)
- [naringenin co-treated with bisphenol A] results in increased expression of RPRM mRNA (PMID 36235125)
- [naringenin metabolite co-treated with bisphenol A] results in increased expression of RPRM mRNA (PMID 36235125)
- [bisphenol A co-treated with Fulvestrant] results in increased methylation of RPS4X gene (PMID 31601247)
- bisphenol A results in increased phosphorylation of and results in increased expression of RPS6 protein (PMID 23222814)
- Curcumin inhibits the reaction [bisphenol A results in increased phosphorylation of and results in increased expression of RPS6 protein] (PMID 23222814)
- [bisphenol A co-treated with Fulvestrant] affects the methylation of RPS6KA2 gene (PMID 31601247)
- [bisphenol A co-treated with Fulvestrant] results in increased methylation of RPS6KB2 gene (PMID 31601247)
- [bisphenol A co-treated with Fulvestrant] results in increased methylation of RPTOR gene (PMID 31601247)
- [Phenolsulfonphthalein deficiency co-treated with bisphenol A deficiency] results in increased expression of RRAS protein (PMID 31629898)
- [bisphenol A co-treated with Fulvestrant] results in decreased methylation of RRAS2 gene (PMID 31601247)
- [bisphenol A co-treated with Fulvestrant] results in increased methylation of RREB1 gene (PMID 31601247)
- [bisphenol A co-treated with Fulvestrant] results in increased methylation of RRM2 gene (PMID 31601247)
- [[ginger extract results in increased abundance of Oils, Volatile] which co-treated with bisphenol A] affects the expression of RRM2B protein (PMID 33376534)
- [Phenolsulfonphthalein deficiency co-treated with bisphenol A] results in increased expression of RRP9 protein (PMID 31629898)
- [bisphenol A co-treated with Fulvestrant] affects the methylation of RSU1 gene (PMID 31601247)
- [bisphenol A co-treated with Fulvestrant] results in increased methylation of RTL4 gene (PMID 31601247)
- [bisphenol A co-treated with Fulvestrant] results in increased methylation of RTN3 gene (PMID 31601247)
- [[ginger extract results in increased abundance of Oils, Volatile] which co-treated with bisphenol A] affects the expression of RTN3 protein (PMID 33376534)
- [bisphenol A co-treated with Fulvestrant] results in decreased methylation of RTRAF gene (PMID 31601247)
- [bisphenol A co-treated with Fulvestrant] results in decreased methylation of RUNDC3A gene (PMID 31601247)
- [bisphenol A co-treated with Fulvestrant] results in increased methylation of RUNX1 gene (PMID 31601247)
- bisphenol A inhibits the reaction [beta-glycerophosphoric acid results in increased expression of RUNX2 protein] (PMID 35780740)
- SR 3335 inhibits the reaction [bisphenol A results in decreased expression of RUNX2 protein] (PMID 35780740)
- bisphenol A analog inhibits the reaction [Alitretinoin binds to and results in increased activity of RXRB protein] (PMID 27565853)
- bisphenol A inhibits the reaction [Alitretinoin binds to and results in increased activity of RXRB protein] (PMID 27565853)
- [bisphenol A co-treated with Fulvestrant] results in increased methylation of RYBP gene (PMID 31601247)
- [bisphenol A co-treated with Fulvestrant] results in increased methylation of RYR2 gene (PMID 31601247)
- [bisphenol A co-treated with Fulvestrant] results in decreased methylation of S100A5 gene (PMID 31601247)
- [bisphenol A co-treated with Fulvestrant] results in decreased methylation of S1PR3 gene (PMID 31601247)
- [bisphenol A co-treated with Fulvestrant] results in increased methylation of SAA2-SAA4 gene (PMID 31601247)
- [bisphenol A co-treated with Fulvestrant] results in decreased methylation of SALL1 gene (PMID 31601247)
- [bisphenol A co-treated with Fulvestrant] results in decreased methylation of SALL3 gene (PMID 31601247)
- [bisphenol A co-treated with Fulvestrant] results in increased methylation of SAMD11 gene (PMID 31601247)
- [bisphenol A co-treated with Fulvestrant] results in increased methylation of SAMD3 gene (PMID 31601247)
- [bisphenol A co-treated with Fulvestrant] results in increased methylation of SAMD9 gene (PMID 31601247)
- [bisphenol A co-treated with Fulvestrant] results in decreased methylation of SANBR gene (PMID 31601247)
- [bisphenol A co-treated with Fulvestrant] results in decreased methylation of SASH1 gene (PMID 31601247)
- [bisphenol A co-treated with Fulvestrant] results in decreased methylation of SAXO1 gene (PMID 31601247)
- [bisphenol A co-treated with Fulvestrant] results in increased methylation of SBNO2 gene (PMID 31601247)
- [bisphenol A co-treated with Fulvestrant] results in increased methylation of SBSPON gene (PMID 31601247)
- [bisphenol A co-treated with Fulvestrant] results in increased methylation of SCAF1 gene (PMID 31601247)
- [Phenolsulfonphthalein deficiency co-treated with bisphenol A deficiency] results in increased expression of SCAMP3 protein (PMID 31629898)
- [bisphenol A co-treated with Fulvestrant] results in decreased methylation of SCARA5 gene (PMID 31601247)
- [bisphenol A co-treated with Fulvestrant] results in decreased methylation of SCART1 gene (PMID 31601247)
- [bisphenol A co-treated with Fulvestrant] results in increased methylation of SCCPDH gene (PMID 31601247)
- [bisphenol A co-treated with Fulvestrant] results in increased methylation of SCFD2 gene (PMID 31601247)
- [bisphenol A co-treated with Fulvestrant] results in increased methylation of SCG3 gene (PMID 31601247)
- [bisphenol A co-treated with Fulvestrant] results in decreased methylation of SCGB3A1 gene (PMID 31601247)
- [bisphenol A co-treated with Fulvestrant] results in increased methylation of SCN4A gene (PMID 31601247)
- bisphenol A binds to and results in decreased activity of SCN5A protein (PMID 22848561)
- [bisphenol A co-treated with Fulvestrant] results in decreased methylation of SCN7A gene (PMID 31601247)
- [bisphenol A co-treated with Fulvestrant] results in decreased methylation of SCNN1A gene (PMID 31601247)
- 3-(4-methylphenylsulfonyl)-2-propenenitrile inhibits the reaction [bisphenol A results in decreased expression of SCNN1G protein] (PMID 27522653)
- Dexamethasone inhibits the reaction [bisphenol A results in decreased expression of SCNN1G mRNA] (PMID 27522653)
- Dexamethasone inhibits the reaction [bisphenol A results in decreased expression of SCNN1G protein] (PMID 27522653)
- Fulvestrant inhibits the reaction [bisphenol A results in decreased expression of SCNN1G protein] (PMID 27522653)
- [bisphenol A co-treated with Fulvestrant] results in increased methylation of SCOC gene (PMID 31601247)
- [ginger extract results in increased abundance of Oils, Volatile] inhibits the reaction [bisphenol A results in decreased expression of SDE2 protein] (PMID 33376534)
- [bisphenol A co-treated with Fulvestrant] results in increased methylation of SDF2 gene (PMID 31601247)
- [bisphenol A co-treated with Fulvestrant] results in increased methylation of SDHB gene (PMID 31601247)
- [ginger extract results in increased abundance of Oils, Volatile] inhibits the reaction [bisphenol A results in increased expression of SDHB protein] (PMID 33376534)
- Melatonin inhibits the reaction [bisphenol A results in decreased expression of SDHB protein] (PMID 36549428)
- [ginger extract results in increased abundance of Oils, Volatile] inhibits the reaction [bisphenol A results in increased expression of SDHC protein] (PMID 33376534)
- [bisphenol A co-treated with Fulvestrant] affects the methylation of SDK1 gene (PMID 31601247)
- [bisphenol A co-treated with Fulvestrant] results in increased methylation of SDR42E1 gene (PMID 31601247)
- [bisphenol A co-treated with Fulvestrant] results in decreased methylation of SEC14L1 gene (PMID 31601247)
- [bisphenol A co-treated with Fulvestrant] results in increased methylation of SEC23A gene (PMID 31601247)
- [bisphenol A co-treated with Fulvestrant] results in decreased methylation of SEC24B gene (PMID 31601247)
- [bisphenol A co-treated with Fulvestrant] results in increased methylation of SECISBP2L gene (PMID 31601247)
- bisphenol A inhibits the reaction [TNF protein results in increased expression of SELE mRNA] (PMID 32559890)
- [[ginger extract results in increased abundance of Oils, Volatile] which co-treated with bisphenol A] affects the expression of SELENOM protein (PMID 33376534)
- [bisphenol A co-treated with endotoxin, Escherichia coli] results in increased expression of SELL protein (PMID 32080224)
- endotoxin, Escherichia coli inhibits the reaction [bisphenol A results in increased expression of SELL protein] (PMID 32080224)
- [bisphenol A co-treated with Fulvestrant] results in increased methylation of SEMA3B gene (PMID 31601247)
- [bisphenol A co-treated with Fulvestrant] results in decreased methylation of SEMA5A gene (PMID 31601247)
- [bisphenol A co-treated with Fulvestrant] results in increased methylation of SEMA6A gene (PMID 31601247)
- [bisphenol A co-treated with Fulvestrant] affects the methylation of SEMA6D gene (PMID 31601247)
- [bisphenol A co-treated with Fulvestrant] results in increased methylation of SENP6 gene (PMID 31601247)
- [bisphenol A co-treated with Fulvestrant] results in decreased methylation of SEPHS1 gene (PMID 31601247)
- [bisphenol A co-treated with Fulvestrant] results in increased methylation of SEPTIN4 gene (PMID 31601247)
- [bisphenol A co-treated with Fulvestrant] results in increased methylation of SEPTIN7P14 gene (PMID 31601247)
- [bisphenol A co-treated with Fulvestrant] results in increased methylation of SERINC2 gene (PMID 31601247)
- [bisphenol A co-treated with Fulvestrant] results in decreased methylation of SERPINA4 gene (PMID 31601247)
- bisphenol A inhibits the reaction [Thyroxine binds to SERPINA7 protein] (PMID 16478101)
- [bisphenol A co-treated with Fulvestrant] results in increased methylation of SERPINB10 gene (PMID 31601247)
- [bisphenol A co-treated with Fulvestrant] results in decreased methylation of SERPINB11 gene (PMID 31601247)
- [ginger extract results in increased abundance of Oils, Volatile] inhibits the reaction [bisphenol A results in decreased expression of SERPINB7 protein] (PMID 33376534)
- [bisphenol A co-treated with Fulvestrant] results in increased methylation of SERPINB8 gene (PMID 31601247)
- Fulvestrant inhibits the reaction [bisphenol A results in increased secretion of SERPINE1 protein] (PMID 31230753)
- [bisphenol A co-treated with Fulvestrant] results in decreased methylation of SERPINE2 gene (PMID 31601247)
- [ginger extract results in increased abundance of Oils, Volatile] inhibits the reaction [bisphenol A results in increased expression of SERPINF2 protein] (PMID 33376534)
- [bisphenol A co-treated with Fulvestrant] results in increased methylation of SERTAD4 gene (PMID 31601247)
- [bisphenol A co-treated with Fulvestrant] results in increased methylation of SERTAD4BP gene (PMID 31601247)
- [bisphenol A co-treated with Fulvestrant] results in increased methylation of SESN2 gene (PMID 31601247)
- [naringenin co-treated with bisphenol A] results in increased expression of SESN2 mRNA (PMID 36235125)
- [naringenin metabolite co-treated with bisphenol A] results in increased expression of SESN2 mRNA (PMID 36235125)
- [bisphenol A co-treated with Fulvestrant] results in decreased methylation of SESN3 gene (PMID 31601247)
- [bisphenol A co-treated with Fulvestrant] results in increased methylation of SETBP1 gene (PMID 31601247)
- [bisphenol A co-treated with Fulvestrant] results in increased methylation of SETD5 gene (PMID 31601247)
- [bisphenol A co-treated with Fulvestrant] results in increased methylation of SETD9 gene (PMID 31601247)
- [bisphenol A co-treated with Fulvestrant] results in increased methylation of SFMBT2 gene (PMID 31601247)
- [[ginger extract results in increased abundance of Oils, Volatile] which co-treated with bisphenol A] affects the expression of SFPQ protein (PMID 33376534)
- [bisphenol A co-treated with Fulvestrant] results in decreased methylation of SFRP2 gene (PMID 31601247)
- [[ginger extract results in increased abundance of Oils, Volatile] which co-treated with bisphenol A] affects the expression of SFT2D1 protein (PMID 33376534)
- [bisphenol A co-treated with Fulvestrant] results in increased methylation of SFTPB gene (PMID 31601247)
- [bisphenol A co-treated with Fulvestrant] results in decreased methylation of SGCD gene (PMID 31601247)
- [bisphenol A co-treated with Fulvestrant] affects the methylation of SGCZ gene (PMID 31601247)
- [bisphenol A co-treated with Fulvestrant] affects the methylation of SGK1 gene (PMID 31601247)
- Fulvestrant inhibits the reaction [bisphenol A results in decreased expression of SGK1 protein] (PMID 29605410)
- [bisphenol A co-treated with Fulvestrant] results in decreased methylation of SGMS1 gene (PMID 31601247)
- [ginger extract results in increased abundance of Oils, Volatile] inhibits the reaction [bisphenol A results in increased expression of SGMS1 protein] (PMID 33376534)
- [bisphenol A co-treated with Fulvestrant] results in decreased methylation of SGMS2 gene (PMID 31601247)
- [bisphenol A co-treated with Fulvestrant] results in decreased methylation of SH2D3A gene (PMID 31601247)
- [bisphenol A co-treated with Fulvestrant] results in increased methylation of SH2D6 gene (PMID 31601247)
- [bisphenol A co-treated with Fulvestrant] results in decreased methylation of SH2D7 gene (PMID 31601247)
- [bisphenol A co-treated with Fulvestrant] results in increased methylation of SH3BP4 gene (PMID 31601247)
- [bisphenol A co-treated with Fulvestrant] results in increased methylation of SH3PXD2A gene (PMID 31601247)
- [bisphenol A co-treated with Fulvestrant] results in increased methylation of SH3RF1 gene (PMID 31601247)
- [bisphenol A co-treated with Fulvestrant] results in increased methylation of SH3RF3 gene (PMID 31601247)
- [bisphenol A co-treated with Fulvestrant] results in increased methylation of SH3TC2 gene (PMID 31601247)
- [bisphenol A co-treated with Fulvestrant] results in increased methylation of SHANK1 gene (PMID 31601247)
- [bisphenol A co-treated with Fulvestrant] results in increased methylation of SHB gene (PMID 31601247)
- [bisphenol A co-treated with Fulvestrant] results in decreased methylation of SHC2 gene (PMID 31601247)
- [bisphenol A co-treated with Fulvestrant] results in decreased methylation of SHC3 gene (PMID 31601247)
- [bisphenol A co-treated with Fulvestrant] results in decreased methylation of SHISA3 gene (PMID 31601247)
- [[ginger extract results in increased abundance of Oils, Volatile] which co-treated with bisphenol A] affects the expression of SHMT2 protein (PMID 33376534)
- [bisphenol A co-treated with Fulvestrant] results in decreased methylation of SHOX2 gene (PMID 31601247)
- [bisphenol A co-treated with Fulvestrant] results in decreased methylation of SHPK gene (PMID 31601247)
- [bisphenol A co-treated with Fulvestrant] results in increased methylation of SHQ1 gene (PMID 31601247)
- [bisphenol A co-treated with Fulvestrant] results in decreased methylation of SHROOM4 gene (PMID 31601247)
- [naringenin metabolite co-treated with bisphenol A] results in increased expression of SIAH1 mRNA (PMID 36235125)
- [bisphenol A co-treated with Fulvestrant] results in increased methylation of SIK2 gene (PMID 31601247)
- [bisphenol A co-treated with Fulvestrant] results in increased methylation of SIL1 gene (PMID 31601247)
- [bisphenol A co-treated with Fulvestrant] results in increased methylation of SIM1 gene (PMID 31601247)
- [bisphenol A co-treated with Fulvestrant] results in decreased methylation of SIM2 gene (PMID 31601247)
- [bisphenol A co-treated with Fulvestrant] results in increased methylation of SINHCAF gene (PMID 31601247)
- 6-chloro-2,3,4,9-tetrahydro-1H-carbazole-1-carboxamide inhibits the reaction [Melatonin inhibits the reaction [bisphenol A results in decreased expression of SIRT1 protein]] (PMID 36549428)
- Melatonin inhibits the reaction [bisphenol A results in decreased expression of SIRT1 protein] (PMID 36549428)
- [naringenin co-treated with bisphenol A] results in increased expression of SIRT1 mRNA (PMID 36235125)
- [naringenin metabolite co-treated with bisphenol A] results in increased expression of SIRT1 mRNA (PMID 36235125)
- [bisphenol A co-treated with Fulvestrant] results in decreased methylation of SKAP1 gene (PMID 31601247)
- [bisphenol A co-treated with Fulvestrant] results in decreased methylation of SKIDA1 gene (PMID 31601247)
- Fulvestrant inhibits the reaction [bisphenol A results in increased expression of SKIL protein] (PMID 26407941)
- Genistein inhibits the reaction [bisphenol A results in increased expression of SKIL protein] (PMID 26407941)
- [bisphenol A co-treated with Fulvestrant] results in decreased methylation of SKOR1 gene (PMID 31601247)
- bisphenol A inhibits the reaction [[Sodium co-treated with SLC10A1 protein] results in increased uptake of Taurocholic Acid] (PMID 27989701)
- [bisphenol A co-treated with Fulvestrant] results in increased methylation of SLC12A3 gene (PMID 31601247)
- [bisphenol A co-treated with Fulvestrant] results in decreased methylation of SLC12A8 gene (PMID 31601247)
- [bisphenol A co-treated with Fulvestrant] results in increased methylation of SLC14A2 gene (PMID 31601247)
- bisphenol A inhibits the reaction [SLC16A2 protein results in increased uptake of Triiodothyronine] (PMID 28119167)
- [bisphenol A co-treated with Fulvestrant] results in increased methylation of SLC16A9 gene (PMID 31601247)
- [bisphenol A co-treated with Fulvestrant] results in increased methylation of SLC17A2 gene (PMID 31601247)
- [bisphenol A co-treated with Fulvestrant] results in increased methylation of SLC17A4 gene (PMID 31601247)
- [bisphenol A co-treated with Fulvestrant] results in increased methylation of SLC17A8 gene (PMID 31601247)
- [bisphenol A co-treated with Fulvestrant] results in increased methylation of SLC18A2 gene (PMID 31601247)
- [bisphenol A co-treated with Fulvestrant] results in decreased methylation of SLC19A3 gene (PMID 31601247)
- [bisphenol A co-treated with Fulvestrant] results in increased methylation of SLC1A1 gene (PMID 31601247)
- [bisphenol A co-treated with Fulvestrant] results in increased methylation of SLC1A2 gene (PMID 31601247)
- bisphenol A inhibits the reaction [SLC22A1 protein results in increased uptake of Tetraethylammonium] (PMID 27989701)
- [bisphenol A co-treated with Fulvestrant] results in increased methylation of SLC22A10 gene (PMID 31601247)
- [bisphenol A co-treated with Fulvestrant] results in decreased methylation of SLC22A2 gene (PMID 31601247)
- [bisphenol A co-treated with Fulvestrant] affects the methylation of SLC22A3 gene (PMID 31601247)
- bisphenol A promotes the reaction [SLC22A6 protein results in increased uptake of p-Aminohippuric Acid] (PMID 27989701)
